17-ethynyl-5-androstene-3, 7, 17-triol
Homo sapiens, Comparative Toxicogenomics Database, MeSH C524733

17-ethynyl-5-androstene-3, 7, 17-triol results in decreased expression of:
- CRP (PMID 22384159)
